TACO1: innate immunity interactions
Curated in InnateDB. Organism: Homo sapiens.

APP physically associates with TACO1 (CCDC44) (physical association). protein array, PMID 21832049